Organism: Saccharomyces cerevisiae S288C
Source: YeastCyc 27.5

Steps:
1. glutathione disulfide + NADPH + H+ => 2 glutathione + NADP+ (EC 1.8.1.7)
   enzyme: glutathione oxidoreductase, encoded by GLR1 (YPL091W)
   enzyme: glutathione-disulfide reductase, encoded by GRX6 (YDL010W), GRX7 (YBR014C), GRX8 (YLR364W)
   follows step 2
2. 2 glutathione + an oxidized glutaredoxin => glutathione disulfide + a reduced glutaredoxin (EC 1.8.4; spontaneous)
   part of the overall reaction 2 glutathione + a protein with a disulfide bond => glutathione disulfide + a protein with reduced L-cysteine residues
   enzyme: monothiol glutaredoxin, encoded by GRX3 (YDR098C), GRX5 (YPL059W)
   enzyme: protein-disulfide reductase (glutathione), encoded by GRX1 (YCL035C)

Genes (9): GLR1, GRX6, GRX7, GRX8, GRX3, GRX5, GRX1, GRX2, GRX4

This is the pathway glutathione-glutaredoxin system

Identifier: PWY3O-592
Synonyms: glutathione-glutaredoxin pathway
Pathway class: Reductant Biosynthesis
Evidence: computational, experimental
References: PMID 2668278, 11169096, 11898418

Summary:
The glutathione/glutaredoxin and thioredoxin systems help maintain the reduced environment of the cell and play a significant role in defending the cell against oxidative stress. They also have been proposed to play a role in DNA synthesis, protein folding and regulation, and sulfur metabolism [PMID 11169096, 2668278].

Glutaredoxins and thioredoxins are small heat-stable proteins that can reduce disulfides by way of conserved cysteines. Glutaredoxins catalyze reductions of intracellular disulfides or glutathione-mixed disulfides in a coupled system with glutathione, NADPH and glutathione reductase. Unlike the thioredoxin system where oxidized thioredoxin disulfide is reduced directly by thioredoxin reductase with electrons from NADPH, oxidized glutaredoxin is reduced by glutathione with electrons donated by NADPH [PMID 2668278].

Yeast, similar to bacteria, plants, and humans have monothiol and dithiol glutaredoxins with the conserved active site motif Cys-Pro-Tyr-Cys and Cys-Gly-Phe-Ser, respectively [PMID 11898418]. Monothiol glutaredoxins (Grx-SH) catalyze the reduction of thiol-glutathione mixed disulfides (Protein-S-S-G) only, while dithiol glutaredoxins (Grx-(SH)2) reduce both protein disulfides (Protein-S2) and GSH-mixed disulfides (Protein-S-S-G) [PMID 11898418].

Five glutaredoxins have been identified in S. cerevisiae, two dithiol glutaredoxins, Grx1p and Grx2p, and three monothiol glutaredoxins, Grx3p, Grx4p, and Grx5p [PMID 11898418]. All five glutaredoxins participate in the response against oxidative stress [PMID 9571241, 10567543]. GRX1 and GRX2 mutants are sensitive to the oxidants superoxide anions and hydrogen peroxide respectively, suggesting that they have different roles in protecting the cells [PMID 9571241]. The defensive roles of Grx1p and Grx2p may overlap with those of the cytosolic thioredoxins, Trx1p and Trx2p as at least one Grx1p/Grx2p glutaredoxin or one Trx1p/Trx2p thioredoxin is required for yeast cell viability [PMID 10844700]. Although GRX3 and GRX4 mutants do not have strong sensitivity to oxidants, mutants lacking GRX5 do. GRX5 mutants also have increased protein oxidative damage, growth defects in minimal medium, and inability for respiratory growth [PMID 10567543]. Grx5p has also been found to be a mitochondrial glutaredoxin required for the activity of iron/sulfur enzymes [PMID 11950925].
